AIMP1: innate immunity interactions
Curated in InnateDB. Organism: Homo sapiens.

- APP physically associates with AIMP1 (SCYE1) (physical association). protein array, PMID 21832049